# vacuolar protein sorting-associated protein 13A/C
KEGG ortholog K19525
Symbol: VPS13A_C

Pathways
Lysosome (map04142)

Diseases
Parkinson disease (H00057)
Core neuroacanthocytosis syndromes (H00832)
Choreoacanthocytosis (H01432)
Parkinsonian syndrome (H01600)

Functional classification
KEGG Orthology (KO) > Brite Hierarchies > Protein families: genetic information processing > Membrane trafficking
Membrane trafficking > Endosome - Golgi transport > Rab GTPases and associated proteins > Rab associated proteins

Genes in model organisms
Homo sapiens (human): VPS13A, VPS13C
Mus musculus (house mouse): Vps13a, Vps13c
Drosophila melanogaster (fruit fly): Vps13
Caenorhabditis elegans (nematode): vps-13
Saccharomyces cerevisiae (budding yeast): VPS13
Arabidopsis thaliana (thale cress): AT1G48090, AT4G17140
Rattus norvegicus (rat): Vps13a, Vps13c
Danio rerio (zebrafish): vps13a, vps13c
Schizosaccharomyces pombe (fission yeast): vps1301
Oryza sativa japonica (Japanese rice): 4329342, 4349418

Cross-references
COG: COG5043

References
Shiokawa N et al. Chorein, the protein responsible for chorea-acanthocytosis, interacts with beta-adducin and beta-actin. Biochem Biophys Res Commun 441:96-101 (2013) doi:10.1016/j.bbrc.2013.10.011
Foller M et al. Chorein-sensitive polymerization of cortical actin and suicidal cell death in chorea-acanthocytosis. FASEB J 26:1526-34 (2012) doi:10.1096/fj.11-198317
Velayos-Baeza A et al. Analysis of the human VPS13 gene family. Genomics 84:536-49 (2004) doi:10.1016/j.ygeno.2004.04.012
